UNC93B1
Organism: Homo sapiens
Identifier: Q9H1C4
Protein name: Protein unc-93 homolog B1

Regulation collected from pathway and interaction resources:
Binding partners, no direction known: IRAK1 [HINT, InnateDB; PMID 21903422, 30833792]; SURF4 [HINT, InnateDB; PMID 21903422, 30833792]; TLR3 [HINT, InnateDB; PMID 22164301, 33432245]; TLR8 [HINT, InnateDB, IntAct; PMID 22164301, 33961781]

Intercellular roles and location: cell surface, intracellular, transmembrane